PI3K/AKT/mTOR Signaling Pathway Is Required for JCPyV Infection in Primary Astrocytes
PI3K/AKT/mTOR Signaling Pathway Is Required for JCPyV Infection in Primary Astrocytes. Michael P. Wilczek, et al. Cells. 2021 Nov;10(11):3218. PMC8624856, F7

Chemical inhibitors that reduce JCPyV infection in NHAs, SVGAs, and NHA-Ts. Previous research has demonstrated the importance of the MAPK/ERK pathway in NHAs; however, JCPyV can also use the PI3K/AKT/mTOR signaling pathway for infection (left). Using chemical inhibitors targeting PI3K, AKT, and mTOR significantly reduced JCPyV infection in primary astrocytes (left). However, in immortalized cells, SVGAs and NHA-Ts, these chemical inhibitors did not reduce JCPyV infection and treatment of cells with U0126—an MEK inhibitor of the MAPK/ERK pathway—which significantly reduced JCPyV infection (right). This demonstrates that during the viral infection of immortalized cells, JCPyV is more dependent on the MAPK/ERK pathway and may not use other pathways, such as the PI3K/AKT/mTOR signaling pathway, to establish successful infection, compared to JCPyV infection in primary astrocytes.
